MNXR99351: Beta oxidation of fatty acid

Reaction: 2 NADH + (6Z,9Z,12Z)-octadecatrienoyl-CoA + 2 acetyl-CoA + 2 H(+) = (4Z,7Z,10Z,13Z,16Z)-docosapentaenoyl-CoA + 2 CoA + 2 NAD(+) + 2 H2O
Mass and charge balanced.
Compounds:
- NADH (MNXM10; chebi:57945), C21H27N7O14P2, charge -2, SMILES NC(=O)C1=CN([C@@H]2O[C@H](COP(=O)([O-])OP(=O)([O-])OC[C@H]3O[C@@H](N4C=NC5=C4N=CN=C5N)[C@H](O)[C@@H]3O)[C@@H](O)[C@H]2O)C=CC1
- (6Z,9Z,12Z)-octadecatrienoyl-CoA (MNXM1104071; chebi:57363), C39H60N7O17P3S, charge -4, SMILES CCCCC/C=C\C/C=C\C/C=C\CCCCC(=O)SCCNC(=O)CCNC(=O)[C@H](O)C(C)(C)COP(=O)([O-])OP(=O)([O-])OC[C@H]1O[C@@H](N2C=NC3=C2N=CN=C3N)[C@H](O)[C@@H]1OP(=O)([O-])[O-]
- acetyl-CoA (MNXM1104266; chebi:57288), C23H34N7O17P3S, charge -4, SMILES CC(=O)SCCNC(=O)CCNC(=O)[C@H](O)C(C)(C)COP(=O)([O-])OP(=O)([O-])OC[C@H]1O[C@@H](N2C=NC3=C2N=CN=C3N)[C@H](O)[C@@H]1OP(=O)([O-])[O-]
- H(+) (MNXM1; mnx:PROTON), H, charge 1, SMILES [H+]
- (4Z,7Z,10Z,13Z,16Z)-docosapentaenoyl-CoA (MNXM1106061; chebi:76368), C43H64N7O17P3S, charge -4, SMILES CCCCC/C=C\C/C=C\C/C=C\C/C=C\C/C=C\CCC(=O)SCCNC(=O)CCNC(=O)[C@H](O)C(C)(C)COP(=O)([O-])OP(=O)([O-])OC[C@H]1O[C@@H](N2C=NC3=C2N=CN=C3N)[C@H](O)[C@@H]1OP(=O)([O-])[O-]
- CoA (MNXM727276; chebi:57287), C21H32N7O16P3S, charge -4, SMILES CC(C)(COP(=O)([O-])OP(=O)([O-])OC[C@H]1O[C@@H](N2C=NC3=C2N=CN=C3N)[C@H](O)[C@@H]1OP(=O)([O-])[O-])[C@@H](O)C(=O)NCCC(=O)NCCS
- NAD(+) (MNXM8; chebi:57540), C21H26N7O14P2, charge -1, SMILES NC(=O)C1=CC=C[N+]([C@@H]2O[C@H](COP(=O)([O-])OP(=O)([O-])OC[C@H]3O[C@@H](N4C=NC5=C4N=CN=C5N)[C@H](O)[C@@H]3O)[C@@H](O)[C@H]2O)=C1
- H2O (WATER; mnx:WATER), H2O, charge 0, SMILES [H]O[H]

The same reaction in each source database:
- BiGG FAOXC2251836m (Beta oxidation of fatty acid): 2 Acetyl-CoA + 2 H+ + 2 Nicotinamide adenine dinucleotide - reduced + Gamma-linolenoyl-CoA = 2 Coenzyme A + 2 H2O H2O + 2 Nicotinamide adenine dinucleotide + Docosa-4,7,10,13,16-pentaenoyl coenzyme A
- BiGG FAOXC2251836x (Beta oxidation of long chain fatty acid): 2 Acetyl-CoA + 2 H+ + 2 Nicotinamide adenine dinucleotide - reduced + Gamma-linolenoyl-CoA = 2 Coenzyme A + 2 H2O H2O + 2 Nicotinamide adenine dinucleotide + Docosa-4,7,10,13,16-pentaenoyl coenzyme A
- VMH FAOXC2251836m: 2 Water + 2 Nicotinamide adenine dinucleotide + 2 Coenzyme A + docosa-4,7,10,13,16-pentaenoyl coenzyme A => 2 h + 2 Nicotinamide adenine dinucleotide - reduced + 2 Acetyl-CoA + gamma-linolenoyl-CoA(4-)
- VMH FAOXC2251836x: 2 Nicotinamide adenine dinucleotide + 2 Coenzyme A + 2 Water + docosa-4,7,10,13,16-pentaenoyl coenzyme A => 2 h + 2 Nicotinamide adenine dinucleotide - reduced + 2 Acetyl-CoA + gamma-linolenoyl-CoA(4-)
